tetrahymanol synthase
Rhea reaction RHEA:30675

Enzyme classification: EC 4.2.1.123, tetrahymanol synthase
Equation: tetrahymanol = squalene + H2O
Left side:
- tetrahymanol: CHEBI:9493; formula C30H52O, charge 0; SMILES CC1(C)CCC[C@]2(C)[C@H]3CC[C@@H]4[C@@]5(C)CC[C@H](O)C(C)(C)[C@@H]5CC[C@@]4(C)[C@]3(C)CC[C@@H]12
Right side:
- squalene: CHEBI:15440; formula C30H50, charge 0; SMILES CC(C)=CCC/C(C)=C/CC/C(C)=C/CC/C=C(\C)CC/C=C(\C)CCC=C(C)C
- H2O [water]: CHEBI:15377; formula H2O, charge 0; SMILES O
Reaction SMILES (left to right): [H][C@]12CC[C@@]3([H])[C@@](C)(CC[C@@]4([H])C(C)(C)[C@@H](O)CC[C@]34C)[C@]1(C)CC[C@@]1([H])C(C)(C)CCC[C@]21C>>CC(C)=CCC/C(C)=C/CC/C(C)=C/CC/C=C(\C)CC/C=C(\C)CCC=C(C)C.[H]O[H]
Status: approved, chemically balanced.
Gene Ontology function: GO:0034073 tetrahymanol synthase activity
Cross-references: MetaCyc RXN-12337; KEGG R02875

Enzymes curated in Swiss-Prot (1 proteins, 1 organisms):
- Tetrahymena thermophila (strain SB210): THC1, Squalene-tetrahymanol cyclase THC1 (Q24FB1; physiological direction right-to-left; experimental; PMID:1892870, PMID:32561581)

Literature: PMID:15959594, PMID:1892870
